SCT: pathway-derived functional interactions
Reactome functional interaction network. Organism: Homo sapiens.

- SCT is acted on by [catalysis, same complex, shared input] GNAS, GNB1, GNG2.
- SCT is acted on by [catalysis, shared input] ADORA2B.
- SCT is functionally linked, without direction, to [same complex, shared input] SCTR.